Organism: Homo sapiens
Source: scConnect, family

Members (4):
CSF2RA, CSF2RB, IL3RA, IL5RA

Category: IL-3 receptor family